Relations of Homo sapiens ERFL in Comparative Toxicogenomics Database, through Pathway Commons

ERFL is affected by BKM120 [PMID 36139627]; sotorasib [PMID 36139627]; trametinib [PMID 36139627].